Pathway figure: TGFB signaling pathway: Integrins release TGFB by binding to LLC on ECM
Paper: Cross-Talk between the TGF-β and Cell Adhesion Signaling Pathways in Cancer. Jiahao Liao, et al. Int J Med Sci. 2024;21(7). PMC11134594, F2
Automatic matches of the figure's words to Homo sapiens gene names (unchecked): SMAD2, SMAD3, SMAD4

Caption: The TGF-β signaling pathway: Integrins release TGF-β by binding to LLC on ECM. TGF-β activates receptor-regulated Smad (Smad2/3) by recruiting the receptor(TβRI/II) and then binds to co-mediator Smad (Smad4) to activate the expression of target genes, while inhibitory Smad (Smad6/7) inhibits this process. TGF-β can also activate different signaling pathways to participate in the signaling pathway modification, including the PI3K/AKT pathway, the p38 MAPK signaling pathway, and the Erk1/2 pathway. Additionally, non-coding RNAs (LncRNAs, MicroRNAs, and CircRNAs) can also participate in the TGF-β signaling pathway by regulating the expression of TGF-β transcription factors
